Relations of Homo sapiens RRAD in PhosphoSitePlus, through Pathway Commons

RRAD has its phosphorylation controlled by CAMK2A [PMID 9677319]; CSNK2A1 [PMID 9677319, 19276368, 22617229, 24719451]; PRKACA [PMID 9677319]; PRKCA [PMID 9677319, 19276368, 22617229, 24719451].